Caption: Bioenergetics of macrophage subsets. Monocyte-derived macrophages can be differentially polarized by the cytokine milieu [,]. (A) M1 macrophages originate from cells in the bone marrow and develop in inflammatory environments. Nitric oxide (NO) is the major byproduct of these cells arising from the reaction of arginine with oxygen through the actions of inducible nitric oxide synthase (iNOS) which produces citrulline and NO (see detailed pathway C). Citrulline is then exported and re-imported to re-generate arginine and sustain NO production. A product of the degradation of arginine through this cycle is fumarate which is derived from the conversion of argininosuccinate to arginine (see C). M1 macrophages are also critical for the production of cytokines and chemokines and for the production of itaconate which acts as an anti-microbial cellular metabolite. Succinate, a proinflammatory molecule that controls IL-1β expression, accumulates and stabilizes the oxygen sensing pathway regulated by hyposia-inducible factor 1-alpha (HIF1α) [,]. (B) Unlike M1 macrophages, the polarized M2 subtype reduces their ability to make NO and instead hydrolyzes imported arginine into ornithine and urea through the urea cycle (detailes in C). M2 macrophages are therefore suppressive by competing for both arginine and glutamine that is necessary for effector T-cell functions [,,]. To fuel their functions, including proliferation, M2 macrophages use fatty acids oxidation (FAO) which supports oxidative phosphorylation and electron transport through the tricarboxylic acid (TCA) cycle. Also present in the suppressive tumor microenvironment is a population of bone marrow derived immature myeloid cells known as myeloid derived suppressor cells [,]. While bioenergetics for these cells needs further analysis, they retain NO production and FAO, TCA and deplete arginine and glutamine [] from the microenvironment. (C) Also detailed is the metabolism of arginine, l-citrulline and l-ornithine to produce fumarate from conversion of argininosuccinate. Citrulline plus aspartate generates argininosuccinate via the actions of argininosuccinate synthetase (ASS) in the cytosol and ornithine is converted to citrulline by carbamylphosphate plus ornithine via the enzymatic activity of ornithine transcarbamoylase (OTC). Additional enzymes and reactions include those metabolized by ODC: ornithinine decarboxylase, ARG: arginase 1 or arginase 2, ADC: arginine decarboxylase which is the biosynthetic enzyme for agmatate [], OAT: ornithine aminotransferase, NOS: nitric oxide synthase, PRMT: protein arginine methyltransferases which is important for epigenetic regulation [], and AGAT: l-arginine:glycine amidinotransferase which is the enzyme that catalyzes the transfer of an amidino group from l-arginine to produce l-ornithine and guanidinoacetate and acts as the immediate precursor of creatine.
Paper: Role of Polyamines in Immune Cell Functions. Rebecca S. Hesterberg, et al. Med Sci (Basel). 2018 Mar;6(1):22. PMC5872179, F3a
Pathway figure: Role of Polyamines in Immune Cell Functions
